L-lysine biosynthesis via DAP pathway in Methanothrix thermoacetophila (strain DSM 6194 / JCM 14653 / NBRC 101360 / PT) (Methanosaeta thermophila)

Class: Amino-acid biosynthesis

Sub-pathway: (S)-tetrahydrodipicolinate from L-aspartate
Step 3 of 4: 4-hydroxy-tetrahydrodipicolinate synthase, gene dapA (Mthe_0826), UniProt A0B7E1, EC 4.3.3.7
  L-aspartate 4-semialdehyde + pyruvate = (2S,4S)-4-hydroxy-2,3,4,5-tetrahydrodipicolinate + H2O + H(+) [RHEA:34171]
  Location: Cytoplasm
  Function: Catalyzes the condensation of (S)-aspartate-beta-semialdehyde [(S)-ASA] and pyruvate to 4-hydroxy-tetrahydrodipicolinate (HTPA).
  Evidence for the pathway: by sequence model

Sub-pathway: DL-2,6-diaminopimelate from LL-2,6-diaminopimelate
Step 1 of 1: Diaminopimelate epimerase, gene dapF (Mthe_0454), UniProt A0B6C1, EC 5.1.1.7
  (2S,6S)-2,6-diaminopimelate = meso-2,6-diaminopimelate [RHEA:15393]
  Location: Cytoplasm
  Function: Catalyzes the stereoinversion of LL-2,6-diaminopimelate (L,L-DAP) to meso-diaminopimelate (meso-DAP), a precursor of L-lysine.
  Evidence for the pathway: by sequence model
